Pathway figure: Regulations of the KEGG pathway phenylpropanoid biosynthesis
Paper: Comparison of leaf transcriptome in response to Rhizoctonia solani infection between resistant and susceptible rice cultivars. Wei Shi, et al. BMC Genomics. 2020;21:245. PMC7081601, F9

Caption: Regulations of the KEGG pathway phenylpropanoid biosynthesis. Red box: up-regulated in response to R. solani infection. Green box: down-regulated in response to R. solani infection. EC 4.3.1.24: phenylalanine ammonia-lyase, PAL; EC:4.3.1.25: phenylalanine/tyrosine ammonia-lyase, PTAL; EC 6.2.1.12: 4-coumarate--CoA ligase, 4CL; EC 3.2.1.21: beta-glucosidase; EC 1.1.1.195: cinnamyl-alcohol dehydrogenase, CAD; EC 1.2.1.44: CCR; EC 1.14.14.91: trans-cinnamate 4-monooxygenase, CYP73A; EC 1.14.11.61: Feruloyl-CoA 6-hydroxylase; EC 2.3.1.133: shikimate O-hydroxycinnamoyltransferase, HCT; EC 1.11.1.7: peroxidase, POD; EC 1.2.1.68: redox factor 1, REF1; EC 2.4.1.111: UDP–glucose: coniferyl alcohol glucosyltransferase, UGT72E
